Pathway figure: Potential benefits of cinnamon to patients with diabetes, obesity, or CVDs
Paper: Cinnamon: an aromatic condiment applicable to chronic kidney disease. Laís de Souza Gouveia Moreira, et al. Kidney Res Clin Pract. 2023 Jan;42(1):4-26. PMC9902738, F2
Candidate Homo sapiens genes, from OCR of the figure and alias matching: PPARA, UCP1, TRPA1, CD36
Candidate Mus musculus genes, from OCR of the figure and alias matching: Ppara, Ucp1, Trpa1, Cd36

Caption: Cinnamon can provide physiological benefits by mimicking insulin action through insulin receptor autophosphorylation of the β-subunit of tyrosine and promoting glucose transporter (GLUT) translocation via the 5' adenosine monophosphate-activated protein kinase (AMPK) signaling pathway. Cinnamaldehyde has antidiabetic activity through upregulation of the insulin signaling pathway, induction of peroxisome proliferator-activated receptors (PPARs), and inhibition of α-glucosidase and pancreatic α-amylase. Cinnamon may increase the expression of uncoupling protein 1 (UCP-1), promoting thermogenesis. It can also reduce hepatic expression of sterol regulatory element-binding protein-1c (SREBP-1c) and nuclear factor kappa B (NF-κB) and upregulate PPAR-α, fatty acid synthase, carnitine palmitoyltransferase I (CPT-1), and nuclear factor erythroid 2-related factor 2 (Nrf-2) to promote cytoprotective effects and reduce inflammation. Cinnamaldehyde might act as a natural agonist of transient receptor-ankyrin receptor 1 (TRPA1), reducing ghrelin secretion and food intake. Cinnamon may decrease SREBP-1 and cluster of differentiation 36 (CD36) expression and increase expression of PPAR-γ, reducing oxidative stress, inflammatory burden and, therefore, cardiovascular risk.LXR-α, liver X receptor alpha; CVD, cardiovascular disease.
